anthocyanin biosynthesis (delphinidin 3-O-glucoside)

Organisms with evidence: Gentiana triflora, Vaccinium myrtillus, Vitis vinifera
Source: MetaCyc

Identifier: PWY-5153
Pathway class: Anthocyanin Biosynthesis
Linked pathways: delphinidin-3-O-β-D-glucoside -> gentiodelphin biosynthesis -> ternatin C5 biosynthesis -> anthocyanidin sophoroside metabolism; (2R,3S,4S)-leucodelphinidin -> leucodelphinidin biosynthesis
Expected taxonomic range: Spermatophyta
References: PMID 16084717, 9535914, 11130659, 12376640, 14561507, 11316805, 12828368, 8819318, 11820759, 15282635, 11960739

Summary:
General Background

Almost all vascular plants possess basic, water soluble anthocyanins such as delphinidin-3-O-glucoside (this pathway) responsible for the blue coloration of flowers and fruits and/or pelargonidin-3-O-glucoside and cyaniding-3-O-glucoside ( anthocyanin biosynthesis (cyanidin 3-O-glucoside)) generating red to magenta colors in the floral organs of plants [PMID 11130659].

Anthocyanins play important roles as pigments of flowers and fruits in numerous plants across the plant kingdom to attract insects for pollination and seed dispersion and act as protectants against UV-B irradiation [PMID 14561507]. They also exhibit anti-oxidant activities and therefore may serve as potential anticancer [PMID 16084717] and anti-arteriosclerosis compounds in human health [PMID 15282635] [PMID 12828368] [PMID 11960739]. Anthocyanines constitute biological active metabolites that also modulate inter-species relationships being intimately connected with the co-existence of plants with, e.g. insects, mammals, and birds [PMID 11820759].

About This Pathway

As described for the biosynthesis of pelargonidin- (see anthocyanin biosynthesis (pelargonidin 3-O-glucoside) and cyanidin-derived (see anthocyanin biosynthesis (cyanidin 3-O-glucoside)) anthocyanins delphinidin-based pigments are built up in a series of two enzymes, the anthocyanidin synthase (ANS - synonym leucoanthocyanidin dioxygenase - LDOX) converting leucodelphinidin to delphinidin and the UDPG: flavonoid 3-O-glucosyltransferase (3-UGT) producing the first stable anthocyanin of this pathway, i.e. delphinidin 3-O-glucoside [Kitamura06] (for a more comprehensive comment see - anthocyanin biosynthesis (cyanidin 3-O-glucoside)).

The anthocyanidin synthase has been proposed to be a component of a macromolecular complex located at the endoplasmatic reticulum. In dependence on the enzymes involved in the complex (e.g. flavonoid 3',5'-hydroxylase) and their metabolic order the ANS is involved in the production of delphinidin-derived pigments as found in bilberry [PMID 12376640] and recombinant petunia ANS expressed with 3-UGT in Escherichia coli [PMID 11316805]. However, specific data addressing this reaction with regard to kinetic parameter and substrate specificity remain to be reported.

The flavonoid 3-O-glucosyltransferases involved in this pathway have been found to cover a broader spectrum of anthocyanidins with a somewhat higher affinity towards delphinidin in Vitis vinifera [PMID 9535914] and Gentiana triflora [PMID 8819318] representing species containing delphinidin-derived anthocyanins.

Reaction steps:
1. (2R,3S,4S)-leucodelphinidin + oxygen + 2-oxoglutarate => delphinidin + succinate + CO2 + 2 H2O + H+ (EC 1.14.20.-; RXN-7785)
   enzyme: anthocyanidin synthase, gene not recorded
   enzyme: anthocyanidin synthase [Vaccinium myrtillus], encoded by ans
2. UDP-α-D-glucose + delphinidin => UDP + delphinidin-3-O-β-D-glucoside + H+ (EC 2.4.1.115; RXN-7815)
   enzyme: delphinidin 3-O-glucosyltransferase, gene not recorded (protein anthocyanidin 3-O-glucosyltransferase)
   enzyme: anthocyanidin 3-O-glucosyltransferase, gene not recorded
   enzyme: anthocyanidin 3-O-glucosyltransferase [Vitis vinifera], encoded by pGUT8
   enzyme: anthocyanidin 3-O-glucosyltransferase [Gentiana triflora], encoded by D85186

Genes (3): ans, pGUT8, D85186
